Pathway figure: Combined Oral Contraceptives and Venous Thromboembolism: Review and Perspective to Mitigate the Risk
Paper: Combined Oral Contraceptives and Venous Thromboembolism: Review and Perspective to Mitigate the Risk. Laure Morimont, et al. Front Endocrinol (Lausanne). 2021;12:769187. PMC8697849, F6
Possible Homo sapiens genes, matched automatically to the figure's text: SRC, SRF, ELK1, CAV1
Possible Mus musculus genes, matched automatically to the figure's text: Src, Srf, Elk1

Caption: Interaction between estrogens, i.e., estradiol (E2) and estetrol (E4) and estrogen receptors alpha (ERα). Estradiol activates both membrane and nuclear actions of ERα while E4 is an agonist of nuclear activity but an antagonist of the ERα-dependent MISS pathway. Nuclear activity is the result of an interaction between estrogens, i.e., E2 or E4, and the ERα located in the cytoplasm. This binding leads to the dimerization and the translocation of the complex into the nucleus, where it interacts with ERE DNA sequences in target genes. The ERα-dependent MISS pathway consists of a rapid nongenomic activity playing an important role in the endothelial effect of estrogens. Palmitoylation of ERα allows them to anchor to the plasma membrane caveolae where they associate with caveolin-1 (Cav-1). Upon E2 stimulation, ERα is de-palmitoylated and dissociated from Cav-1, to interact with protein kinase (Src and PI3K), G-coupled protein ai (Gai) leading to signaling cascade (Akt, Pka, ERK1/2) and endothelial NO synthase activation. On the other hand, E4 is devoid of ERα MISS activity and even, is also able to antagonize E2-induced MISS effect, especially in the endothelium. AP1, activator protein 1; Cav-1, caveolin 1; CREB, cAMP-response element-binding; Elk1, ETS like-1 protein; ERK, extracellular signal-regulated kinases; eNOS, endothelial nitric oxide synthase; ER, estrogen receptor; ERE, estrogen responsive element; E2, estradiol; E4, estetrol; G, G protein (sub-unit ai); MISS, membrane-initiated steroid signaling; PI3K, phosphoinositide 3-kinase; RTK, receptor tyrosine kinase; SRF, serum response factor.
